Enrofloxacin
Rattus norvegicus, Comparative Toxicogenomics Database, MeSH D000077422

Enrofloxacin results in decreased activity of protein:
- Cat (PMID 27083143)

Interactions in context:
- Selenium inhibits the reaction [Enrofloxacin results in decreased activity of CAT protein] (PMID 27083143)

Effects on cell and tissue processes:
- Enrofloxacin results in decreased glutathione peroxidase activity, in Testis (PMID 27083143)
- Selenium inhibits the reaction [Enrofloxacin results in decreased glutathione peroxidase activity], in Testis (PMID 27083143)
- Enrofloxacin results in increased lipid catabolic process, in Testis (PMID 27083143)
- Selenium inhibits the reaction [Enrofloxacin results in increased lipid catabolic process], in Testis (PMID 27083143)
- Enrofloxacin affects spermatogenesis, in Testis (PMID 27083143)
- Enrofloxacin results in decreased superoxide dismutase activity, in Testis (PMID 27083143)
- Selenium inhibits the reaction [Enrofloxacin results in decreased superoxide dismutase activity], in Testis (PMID 27083143)
- Enrofloxacin results in decreased testosterone biosynthetic process, in Testis (PMID 27083143)
- Selenium inhibits the reaction [Enrofloxacin results in decreased testosterone biosynthetic process], in Testis (PMID 27083143)
